Type: protein
Organism: Homo sapiens

Curated causal relations that act on it:
- ARNTL (Basic helix-loop-helix ARNT-like protein 1) down-regulates the activity of [this protein] by binding.
  Evidence (PMID 22208286; Homo sapiens, HEK-293 cell): [this protein] represses the activity of the Clock:Bmal1 heterodimer in a Per2-luciferase assay. [this protein] interacts with Bmal1 and with Per2 as measured by co-immunoprecipitation in co-transfected cells, and exhibits a subcellular distribution consistent with these interactions when visualized by immunofluorescence. As well, [this protein] induces the redistribution of the subcellular localization of Clock towards the cytoplasm, in contrast to the nucleus-directed effect of Bmal1 on Clock subcellular localization.
- CLOCK (Circadian locomoter output cycles protein kaput) down-regulates the activity of [this protein] by binding.
  Evidence (PMID 22208286; Homo sapiens, HEK-293 cell): [this protein] represses the activity of the Clock:Bmal1 heterodimer in a Per2-luciferase assay. [this protein] interacts with Bmal1 and with Per2 as measured by co-immunoprecipitation in co-transfected cells, and exhibits a subcellular distribution consistent with these interactions when visualized by immunofluorescence. As well, [this protein] induces the redistribution of the subcellular localization of Clock towards the cytoplasm, in contrast to the nucleus-directed effect of Bmal1 on Clock subcellular localization.

Regulated entity: MAGEL2
Identifier: Q9UJ55
Protein name: MAGE-like protein 2